Summary of altered metabolic pathways and regulatory mechanism of rFIP-nha against A549 cells
Immunomodulatory Protein from Nectria haematococca Induces Apoptosis in Lung Cancer Cells via the P53 Pathway. Jing-Jing Wang, et al. Int J Mol Sci. 2019 Nov;20(21):5348. PMC6862031, F5

Summary of altered metabolic pathways and regulatory mechanism of rFIP-nha against A549 cells. HK, hexokinase; PGI, phosphoglucose isomerase; PFK1, phosphofructokinase 1; Aldo, aldolase; TPI, triose phosphate isomerase; GAPDH, glyceraldehyde 3-phosphate dehydrogenase; PGK, phosphoglycerate kinase; PGM, phosphoglycerate mutase; Eno, enolase; PK, pyruvate kinase; LDH, lactate dehydrogenase; TCA, tricarboxylic acid cycle; G6PD, glucose-6-phosphate dehydrogenase; TPA, taurine-pyruvate aminotransferase; pfp, pyrophosphate-fructose-6-phosphate 1-phosphotransferase; mtlD, mannitol-1-phosphate 5-dehydrogenase; M1Pase, mannitol-1-phosphatase; gldA, glycerol dehydrogenase; DAK, dihydroxyacetone kinase; GLUTs, glucose transporters; HER2, receptor tyrosine-protein kinase erbB-2; PI3K, phosphatidylinositol 3-kinase; Akt, serine-threonine kinase; mTOR, mammalian target of rapamycin; HIF-1α, hypoxia-inducible factor 1α; NF-κB, nuclear factor kappa-light-chain-enhancer of activated B cells; c-Myc, a transcription factor; p53, a tumor suppressor; Pten, a human tumor suppressor gene on chromosome 10; AMPK, AMP-activated protein kinase; TSC2, tuberous sclerosis complex 2; TIGAR, TP53-induced glycolysis and apoptosis regulator; GLS2, glutaminase 2; SCO2, cytochrome c oxidase 2; COX4, cytochrome c oxidase subunit 4. HER2-mediated PI3K-Akt-mTOR signaling plays a pivotal role in promoting glycolysis in tumor cells via the activation of HIF-1α, NF-κB, and c-Myc. p53 plays a key role in the process of suppressing glycolysis and promoting oxidative phosphorylation (OXPHOS) by interacting with various enzymes and other molecules, including SCO2, TIGAR, GLUT1, GLUT4, GLS2, and PGM. Different metabolic pathways represented within the dashed box. The arrow represents stimulatory modification, the T-shaped arrow represents inhibitory modification.

Possible Homo sapiens genes, matched automatically to the figure's text: G6PD, TIGAR, TSC2, SCO2, MTOR, GAPDH, GLS2, PTEN
